Organism: Homo sapiens

Complexes listed under this subunit:
1. PIDDsome complex: PIDD1, [this subunit], CRADD [Compleat; PMID 15073321]
2. Caspase-2 PIDDosome: [this subunit] x7, CRADD x7, PIDD1 x5 [CORUM, ComplexPortal, SIGNOR; PMID 20158568, 14755292, 17289572, 15073321; PDB:2of5]
3. Caspase 2 complex: [this subunit] x4 [ComplexPortal, PDB, SIGNOR; PMID 21828056, 14755292, 22949111; PDB:8vp4, PDB:3r7s, PDB:9c2y, PDB:3r6l, PDB:3r6g, PDB:2p2c, PDB:3r7b, PDB:3r7n]

Subunit: CASP2